SPTB: pathway-derived functional interactions
Reactome functional interaction network. Organism: Homo sapiens.

- SPTB acts on [catalysis] HRAS, KRAS, NRAS.
- SPTB is acted on by [catalysis, same complex, shared input] PTK2, PTPRA.
- SPTB is acted on by [catalysis] SRC.
- SPTB is functionally linked, without direction, to [same complex, shared input] ACTR10, ACTR1A, ANK1, ANK2, ANK3, ARCN1, ARF4, ARFGAP1, ARFGAP2, ARFGAP3, BET1, BET1L, CAPZA1, CAPZA2, CAPZA3, CAPZB, CD55, CD59, COG1, COG2, COG3, COG4, COG5, COG6, COG7, COG8, COPA, COPB1, COPB2, COPE, COPG1, COPG2, COPZ1, COPZ2, DCTN1, DCTN2, DCTN3, DCTN4, DCTN5, DCTN6, DYNC1H1, DYNC1I1, DYNC1I2, DYNC1LI1, DYNC1LI2, DYNLL1, DYNLL2, FOLR1, FYN, GBF1, GOLGA2, GOLGB1, GORASP1, GOSR1, GOSR2, GRB2, INS, KCNQ2, KCNQ3, KDELR1, L1CAM, NCAM1, RAB1B, SCN1B, SCN5A, SOS1, STX5, TMED10, TMED2, TMED3, TMED7, TMED9, TMEM115, USO1, YKT6.
- SPTB is functionally linked, without direction, to [same complex] NFASC, NRCAM, SPTA1, SPTAN1.